CTCF-nucleophosmin complex

Organism: Homo sapiens

Subunits
Transcriptional repressor CTCF (CTCF, UniProt P49711). Chromatin binding factor that binds to DNA sequence specific sites. Involved in transcriptional regulation by binding to chromatin insulators and preventing interaction between promoter and nearby enhancers and silencers. Acts as transcriptional repressor binding to promoters of vertebrate MYC gene and BAG1 gene. Also binds to the PLK and PIM1 promoters. Acts as a transcriptional activator of APP. Regulates APOA1/C3/A4/A5 gene cluster and controls MHC class II gene expression. Plays an essential role in oocyte and preimplantation embryo development by activating or repressing transcription. Seems to act as tumor suppressor. Plays a critical role in the epigenetic regulation. Participates in the allele-specific gene expression at the imprinted IGF2/H19 gene locus. On the maternal allele, binding within the H19 imprinting control region (ICR) mediates maternally inherited higher-order chromatin conformation to restrict enhancer access to IGF2. Plays a critical role in gene silencing over considerable distances in the genome. Preferentially interacts with unmethylated DNA, preventing spreading of CpG methylation and maintaining methylation-free zones. Inversely, binding to target sites is prevented by CpG methylation. Plays a important role in chromatin remodeling. Can dimerize when it is bound to different DNA sequences, mediating long-range chromatin looping. Mediates interchromosomal association between IGF2/H19 and WSB1/NF1 and may direct distant DNA segments to a common transcription factory. Causes local loss of histone acetylation and gain of histone methylation in the beta-globin locus, without affecting transcription. When bound to chromatin, it provides an anchor point for nucleosomes positioning. Seems to be essential for homologous X-chromosome pairing. May participate with Tsix in establishing a regulatable epigenetic switch for X chromosome inactivation. May play a role in preventing the propagation of stable methylation at the escape genes from X- inactivation. Involved in sister chromatid cohesion. Associates with both centromeres and chromosomal arms during metaphase and required for cohesin localization to CTCF sites. Regulates asynchronous replication of IGF2/H19.
Nucleophosmin (NPM1, UniProt P06748). Involved in diverse cellular processes such as ribosome biogenesis, centrosome duplication, protein chaperoning, histone assembly, cell proliferation, and regulation of tumor suppressors p53/TP53 and ARF. Binds ribosome presumably to drive ribosome nuclear export. Associated with nucleolar ribonucleoprotein structures and bind single-stranded nucleic acids. Acts as a chaperonin for the core histones H3, H2B and H4. Stimulates APEX1 endonuclease activity on apurinic/apyrimidinic (AP) double-stranded DNA but inhibits APEX1 endonuclease activity on AP single-stranded RNA. May exert a control of APEX1 endonuclease activity within nucleoli devoted to repair AP on rDNA and the removal of oxidized rRNA molecules. In concert with BRCA2, regulates centrosome duplication. Regulates centriole duplication: phosphorylation by PLK2 is able to trigger centriole replication. Negatively regulates the activation of EIF2AK2/PKR and suppresses apoptosis through inhibition of EIF2AK2/PKR autophosphorylation.